Curated chemical-gene interactions, Comparative Toxicogenomics Database
Organism: Sus scrofa

The compound results in increased expression of mRNA:
- DUOX2 (PMID 10601291)

The compound affects the susceptibility to protein:
- GCG (PMID 6253273)

Interactions in context:
- the compound inhibits the reaction [Copper binds to ATP7B protein] (PMID 21084060)
- CALCA protein results in increased abundance of the compound (PMID 18463244)
- GCG protein results in increased abundance of the compound (PMID 6253273)
- [Cobalt binds to GNRH1 protein] which results in increased abundance of the compound (PMID 15833593)
- GNRH1 protein results in increased abundance of the compound (PMID 15833593)

Effects on cell and tissue processes:
- [GCG protein results in increased abundance of the compound] which results in increased glycogen catabolic process, in Hepatocytes, Cells, Cultured (PMID 6253273)
- the compound results in increased transepithelial transport, in Endometrium, Epithelial Cells, Cells, Cultured (PMID 18492821)
- [the compound results in increased transepithelial transport] which results in increased transport of Anions, in Endometrium, Epithelial Cells, Cells, Cultured (PMID 18492821)

Compound: Cyclic AMP (MeSH D000242)
